A drug group

Class:
* Antineoplastic

This drug group is Hedgehog signaling inhibitor.
KEGG drug group DG01566
Also called: SMO antagonist

Members:
* D09992  Vismodegib (USAN/INN)  <US>
* Sonidegib
* D10119  Sonidegib (USAN/INN)
* D10729  Sonidegib phosphate (USAN)  <US>
* Glasdegib
* D10636  Glasdegib (USAN/INN)
* D11107  Glasdegib maleate (JAN)  <US>
* Patidegib
* D10324  Patidegib (USAN/INN)
* D10325  Patidegib hydrochloride (USAN)
* D10671  Taladegib (USAN/INN)

Comment:
* ATC code: L01XJ
